Pathway: ADP-L-glycero-beta-D-manno-heptose biosynthesis
Organism: Campylobacter jejuni subsp. jejuni serotype O:2 (strain ATCC 700819 / NCTC 11168)

Class: Nucleotide-sugar biosynthesis

Sub-pathway: ADP-L-glycero-beta-D-manno-heptose from D-glycero-beta-D-manno-heptose 7-phosphate
Step 1 of 4: Bifunctional protein HldE, gene hldE (Cj1150c), UniProt Q6TG09, EC 2.7.1.167, 2.7.7.70
  D-glycero-beta-D-manno-heptose 7-phosphate + ATP = D-glycero-beta-D-manno-heptose 1,7-bisphosphate + ADP + H(+) [RHEA:27473]
  D-glycero-beta-D-manno-heptose 1-phosphate + ATP + H(+) = ADP-D-glycero-beta-D-manno-heptose + diphosphate [RHEA:27465]
  Function: Catalyzes the phosphorylation of D-glycero-D-manno-heptose 7-phosphate at the C-1 position to selectively form D-glycero-beta-D-manno-heptose-1,7-bisphosphate.
  Function: Catalyzes the ADP transfer from ATP to D-glycero-beta-D-manno-heptose 1-phosphate, yielding ADP-D-glycero-beta-D-manno-heptose.
Step 2 of 4: D-glycero-alpha-D-manno-heptose-1,7-bisphosphate 7-phosphatase, gene gmhB (Cj1152c), UniProt Q6TG07, EC 3.1.3.83
  D-glycero-alpha-D-manno-heptose 1,7-bisphosphate + H2O = D-glycero-alpha-D-manno-heptose 1-phosphate + phosphate [RHEA:28522] PMID:31449400
  Cofactors: Mg(2+), Zn(2+)
  Location: Cytoplasm
Step 3 of 4: Bifunctional protein HldE, gene hldE (Cj1150c), UniProt Q6TG09, EC 2.7.1.167, 2.7.7.70
  D-glycero-beta-D-manno-heptose 7-phosphate + ATP = D-glycero-beta-D-manno-heptose 1,7-bisphosphate + ADP + H(+) [RHEA:27473]
  D-glycero-beta-D-manno-heptose 1-phosphate + ATP + H(+) = ADP-D-glycero-beta-D-manno-heptose + diphosphate [RHEA:27465]
  Function: Catalyzes the phosphorylation of D-glycero-D-manno-heptose 7-phosphate at the C-1 position to selectively form D-glycero-beta-D-manno-heptose-1,7-bisphosphate.
  Function: Catalyzes the ADP transfer from ATP to D-glycero-beta-D-manno-heptose 1-phosphate, yielding ADP-D-glycero-beta-D-manno-heptose.
